# Sialic acid synthase (gene NANS, UniProt Q9NR45, HMDBP00333, locus 9p24.1-p23); also called N-acetylneuraminate synthase, N-acetylneuraminate-9-phosphate synthase, N-acetylneuraminic acid phosphate synthase, N-acetylneuraminic acid synthase

Organism: Homo sapiens
Type: enzyme
EC: 2.5.1.57, 2.5.1.132
General function: Involved in catalytic activity
Specific function: Produces N-acetylneuraminic acid (Neu5Ac) and 2-keto-3-deoxy-D-glycero-D-galacto-nononic acid (KDN). Can also use N-acetylmannosamine 6-phosphate and mannose 6-phosphate as substrates to generate phosphorylated forms of Neu5Ac and KDN, respectively.
Domains: NeuB (PF03102), SAF (PF08666)

## Reactions
Phosphoenolpyruvic acid + N-acyl-D-mannosamine 6-phosphate + Water = N-acylneuraminate 9-phosphate + Phosphate (experimental data)
reaction R04435 (experimental data)

## Pathways
Amino sugar and nucleotide sugar metabolism (map00520); Amino Sugar Metabolism (SMP00045); G(M2)-Gangliosidosis: Variant B, Tay-sachs disease (SMP00534); Salla Disease/Infantile Sialic Acid Storage Disease (SMP00240); Sialuria or French Type Sialuria (SMP00216); Tay-Sachs Disease (SMP00390)

## Associated metabolites
N-Acetylneuraminate 9-phosphate; N-Acetylneuraminic acid; Phosphoenolpyruvic acid; N-Acetyl-D-mannosamine 6-phosphate; N-Acetylmannosamine; Phosphate; Water; N-Acetylneuraminic acid 9-phosphate

## Gene Ontology
Biological process: lipopolysaccharide biosynthetic process
Cellular component: cytoplasm; cytosol
Function: catalytic activity
Molecular function: N-acylneuraminate cytidylyltransferase activity; N-acetylneuraminate synthase activity; N-acylneuraminate-9-phosphate synthase activity
Process: carbohydrate biosynthetic process; metabolic process; primary metabolic process; carbohydrate metabolic process

## References
PMID 14702039, PMID 15489334, PMID 19608861, PMID 15164053, PMID 10749855, PMID 16597820